Antithrombotic agent
KEGG drug group DG01950
Also called: Anticoagulant

[Class]
  Blood modifier agent

[Members]
  Coumarin anticoagulant
  DG01759  Dicumarol type coumarin derivative
  D03798  Dicumarol (USAN); Dicoumarol (INN)
  D05457  Phenprocoumon (USAN/INN)
  D07064  Acenocoumarol (INN)
  D07131  Ethyl biscoumacetate (INN)
  D07137  Tioclomarol (INN)
  D09807  Difethiarol (JAN)
  DG01761  Phenindion type coumarin derivative
  D08354  Phenindione (INN)
  D07135  Clorindione (INN)
  D07136  Diphenadione (INN)
  D07969  Fluindione (INN)
  D03164  Bromindione (USAN/INN)
  D07457  Anisindione (INN)
  DG01760  Warfarin and analog
  DG00149  Warfarin
  D08682  Warfarin (INN)
  D00564  Warfarin sodium (USP)  <US>
  D01280  Warfarin potassium (JP19)  <JP>
  DG01390  Tecarfarin
  D09676  Tecarfarin (USAN/INN)
  D09677  Tecarfarin sodium (USAN)
  DG00154  Cloricromen
  D07139  Cloricromen (INN)
  D07736  Cloricromen hydrohloride
  Heparin anticoagulant
  DG00150  Heparin
  D07510  Adomiparin (USAN); Semuloparin (USAN); Heparin (BAN)
  D02112  Heparin sodium (JP19/USP/INN); Parnaparin sodium (INN)  <JP/US>
  D04427  Heparin calcium (JP19); Nadroparin calcium (INN)  <JP>
  D03674  Enoxaparin sodium (JAN/USP/INN)  <JP/US>
  D04977  Parnaparin sodium (JP19)  <JP>
  D02980  Adomiparin sodium (USAN); Ardeparin sodium (USAN/INN); Semuloparin sodium (USAN/INN)
  D03337  Reviparin sodium (JAN)
  D03353  Dalteparin sodium (JAN/USP/INN)  <JP/US>
  D03673  Deligoparin sodium (USAN/INN)
  D06398  Tinzaparin sodium (USAN)
  DG03285  Antithrombin
  D06571  Antithrombin III human (USP); Antithrombin III (INN)
  D08795  Human antithrombin III, freeze-dried concentrated  <JP>
  D08858  Antithrombin alfa (INN/USAN)
  D10684  Antithrombin gamma (INN); Antithrombin gamma (genetical recombination) (JAN)  <JP>
  D03644  Danaparoid sodium (JAN/USAN)
  D08547  Sulodexide (INN)
  D04799  Heparinoid (JAN)  <JP>
  D08536  Suleparoid
  Antiplatelet agent
  DG01808  Thienopyridine
  DG00155  Clopidogrel
  D07729  Clopidogrel (USP/INN)
  D00769  Clopidogrel bisulfate (USP); Clopidogrel sulfate (JP19); Clopidogrel sulfate tablets (JP19)  <JP/US>
  D10823  Clopidogrel hydrochloride
  D10824  Clopidogrel besilate
  DG00156  Ticlopidine
  D08594  Ticlopidine (INN)
  D01028  Ticlopidine hydrochloride (JP19/USP)  <JP>
  D05597  Prasugrel hydrochloride (JAN/USAN)  <JP/US>
  DG01516  Thromboxane A2 synthase inhibitor
  D01220  Trapidil (JP19/INN)  <JP>
  DG01256  Ozagrel
  D08327  Ozagrel (INN)
  D01683  Ozagrel hydrochloride hydrate (JAN)  <JP>
  D01684  Ozagrel sodium (JP19)  <JP>
  D03661  Dazmegrel (USAN/INN)
  D03663  Dazoxiben hydrochloride (USAN)
  D04276  Furegrelate sodium (USAN)
  D05502  Pirmagrel (USAN/INN)
  D05727  Ridogrel (USAN/INN)
  D07138  Ditazole (INN)
  DG00154  Cloricromen
  D07139  Cloricromen (INN)
  D07736  Cloricromen hydrohloride
  D07140  Picotamide (BAN)
  DG00015  Acetylsalicylic acid
  D00109  Aspirin (JP19/USP); Aspalon (JAN)  <JP>
  D05181  Aspirin aluminum (JP19)
  D07579  Aspirin calcium salt
  D07580  Aspirin DL-lysine (JAN)
  D07581  Aspirin magnesium salt
  D07582  Aspirin sodium
  D12595  Aspirin trelamine (USAN)
  D12596  Aspirin trelamine hydrochloride (USAN)
  D00302  Dipyridamole (JP19/USP/INN)  <JP/US>
  D03385  Carbaspirin calcium (USAN); Carbasalate calcium (INN)
  DG00157  Epoprostenol
  D00106  Epoprostenol (USAN/INN)
  D01337  Epoprostenol sodium (JAN/USAN)  <JP/US>
  D07141  Indobufen (INN)
  DG00158  Iloprost
  D02721  Iloprost (USAN/INN)  <US>
  D08065  Iloprost tromethamine
  D02778  Abciximab (USAN/INN); Abciximab (genetical recombination) (JAN)
  D07421  Aloxiprin (INN)
  D06888  Eptifibatide (INN)  <US>
  DG00159  Tirofiban
  D08607  Tirofiban (INN)
  D01029  Tirofiban hydrochloride (USAN)  <US>
  D07142  Triflusal (INN)
  DG00160  Beraprost
  D02720  Beraprost (USAN)
  D01551  Beraprost sodium (JP19/USAN)  <JP>
  DG00161  Treprostinil
  D06213  Treprostinil (JAN/USAN/INN)  <JP/US>
  D08628  Treprostinil monosodium salt  <US>
  D10430  Treprostinil diolamine (USAN)  <US>
  D12005  Treprostinil palmitil (USAN/INN)
  D12629  Treprostinil phosphate (USAN)
  D01896  Cilostazol (JP19/USP/INN)  <JP/US>
  D09017  Ticagrelor (JAN/USAN/INN)  <JP/US>
  DG01294  Cangrelor
  D03359  Cangrelor (USAN/INN)
  D03361  Cangrelor tetrasodium (USAN)  <US>
  DG01349  Vorapaxar
  D09765  Vorapaxar (USAN/INN)
  D09766  Vorapaxar sulfate (JAN/USAN)
  D09994  Selexipag (JAN/USAN/INN)  <JP/US>
  D11160  Caplacizumab (USAN/INN); Caplacizumab (genetical recombination) (JAN)  <JP/US>
  D01810  Nicorandil (JP19/USAN/INN)  <JP>
  DG01271  Limaprost
  D02722  Limaprost (INN)
  D02860  Limaprost alfadex (JP19)  <JP>
  DG01333  Sarpogrelate
  D08508  Sarpogrelate (INN)
  D01624  Sarpogrelate hydrochloride (JP19)  <JP>
  D01892  Icosapent ethyl (USAN); Ethyl icosapentate (JP19)  <JP/US>
  Fibrinolytic
  DG01664  Tissue plasminogen activator (t-PA)
  D02837  Alteplase (USP/INN); Alteplase (genetical recombination) (JAN)  <JP/US>
  D02947  Anistreplase (USAN/INN)
  D05721  Reteplase (USAN/INN)
  D06070  Tenecteplase (USAN/INN)  <US>
  D05412  Monteplase (INN); Monteplase (genetical recombination) (JAN)  <JP>
  D03695  Desmoteplase (USAN/INN)
  D04665  Lanoteplase (USAN/INN); Lanoteplase (genetical recombination) (JAN)
  D05410  Pamiteplase (INN); Pamiteplase (genetical recombination) (JAN)
  D08256  Nateplase (INN)
  D08609  Tisokinase (JAN)
  D09814  Silteplase (INN); Silteplase (genetical recombination) (JAN)
  D09823  Duteplase (INN); Duteplase (genetical recombination) (JAN)
  DG01701  Urokinase-type plasminogen activator
  DG00162  Urokinase
  D03341  Urokinase (JP19/USAN/INN)  <JP>
  D06270  Urokinase alfa (USAN/INN)
  D09206  Saruplase (INN)
  DG01700  Nasaruplase
  D03324  Nasaruplase (cell culture) (JAN)
  D05123  Nasaruplase beta (USAN/INN)
  D06879  Streptokinase (INN)
  D07422  Fibrinolysin (human) (INN)
  D03157  Brinolase (USAN); Brinase (INN)
  D02938  Ancrod (USAN/INN)
  D03918  Drotrecogin alfa (activated) (USAN)
  D06142  Tifacogin (USAN/INN)
  Thrombin inhibitor
  D03692  Desirudin (USAN/INN)
  D06880  Lepirudin (INN)
  DG00163  Argatroban
  C04931  Argatroban
  D00181  Argatroban (USP); Argatroban hydrate (JP19)  <JP/US>
  D07143  Melagatran (INN)
  D01981  Ximelagatran (JAN/USAN/INN)
  DG02963  Bivalirudin
  D03136  Bivalirudin (USAN/INN)
  D11280  Bivalirudin trifluoroacetate (USAN)  <US>
  DG00164  Dabigatran
  D09707  Dabigatran (USAN/INN)
  D07144  Dabigatran etexilate (USAN/INN)
  D07082  Dabigatran etexilate mesylate (USAN); Dabigatran etexilate methanesulfonate (JAN)  <JP/US>
  D03722  Efegatran sulfate (USAN)
  D03728  Napsagatran (USAN)
  Factor Xa inhibitor
  D07086  Rivaroxaban (JAN/USAN/INN)  <JP/US>
  D03213  Apixaban (JAN/USAN/INN)  <JP/US>
  DG01398  Edoxaban
  D09710  Edoxaban (USAN/INN)
  D09546  Edoxaban tosilate hydrate (JAN)  <JP/US>
  D11568  Edoxaban tosylate (USAN)
  D08873  Betrixaban (USAN)
  D01844  Fondaparinux sodium (JAN/USP/INN)  <JP/US>
  D11029  Andexanet alfa (USAN/INN); Andexanet alfa (genetical recombination) (JAN)  <JP/US>
  D04029  Razaxaban hydrochloride (USAN)
  D04183  Fidexaban (USAN/INN)
  D06142  Tifacogin (USAN/INN)
  D08913  Eribaxaban (USAN)
  D09817  Darexaban maleate (JAN)
  D09923  Letaxaban (USAN/INN)
  D10471  Idraparinux sodium (USAN)
  Direct oral anticoagulant (DOAC)
  DG00164  Dabigatran
  D09707  Dabigatran (USAN/INN)
  D07144  Dabigatran etexilate (USAN/INN)
  D07082  Dabigatran etexilate mesylate (USAN); Dabigatran etexilate methanesulfonate (JAN)  <JP/US>
  D07086  Rivaroxaban (JAN/USAN/INN)  <JP/US>
  D03213  Apixaban (JAN/USAN/INN)  <JP/US>
  DG01398  Edoxaban
  D09710  Edoxaban (USAN/INN)
  D09546  Edoxaban tosilate hydrate (JAN)  <JP/US>
  D11568  Edoxaban tosylate (USAN)
  D03352  Batroxobin (JAN/INN)  <JP>
  Gabexate
  D08004  Gabexate (INN)
  D01672  Gabexate mesilate (JP19)  <JP>
  Nafamostat
  D08240  Nafamostat (INN)
  D01670  Nafamostat mesylate (USAN); Nafamostat mesilate (JP19)  <JP>
  D06410  Thrombomodulin alfa (USAN/INN); Thrombomodulin alfa (genetical recombination) (JAN)  <JP>
  D12446  Anpocogin (USAN)
